MNXR164590: reaction in the MetaNetX namespace

Reaction: NADH + H(+) + O2 + 3beta-hydroxy-4alpha-methyl-5alpha-cholest-7-ene-4beta-carbaldehyde = 3beta-hydroxy-4alpha-methyl-5alpha-cholest-7-ene-4beta-carboxylic acid + NAD(+) + H2O
Mass and charge balanced.

The same reaction in each source database:
- MetaCyc RXN-20098: 3beta-hydroxy-4alpha-methyl-5alpha-cholest-7-ene-4beta-carbaldehyde + NADH + dioxygen => 3beta-hydroxy-4alpha-methyl-5alpha-cholest-7-ene-4beta-carboxylate + NAD+ + H2O
